L-asparagine biosynthesis in Salmonella typhimurium (strain LT2 / SGSC1412 / ATCC 700720)

Class: Amino-acid biosynthesis

Sub-pathway: L-asparagine from L-aspartate (ammonia route)
Step 1 of 1: Aspartate--ammonia ligase, gene asnA (STM3877), UniProt Q8ZKW4, EC 6.3.1.1
  L-aspartate + NH4(+) + ATP = L-asparagine + AMP + diphosphate + H(+) [RHEA:11372]
  Location: Cytoplasm
  Evidence for the pathway: by sequence model
